4-(methylthio)-3-butenyl isothiocyanate
Homo sapiens, Comparative Toxicogenomics Database, MeSH C447639

4-(methylthio)-3-butenyl isothiocyanate results in increased expression of mRNA:
- GCLC, HMOX1, NQO1 (PMID 29155359)

4-(methylthio)-3-butenyl isothiocyanate results in increased expression of protein:
- HMOX1, NFE2L2 (PMID 29155359)

4-(methylthio)-3-butenyl isothiocyanate results in increased phosphorylation of protein:
- MAPK1, MAPK3 (PMID 29155359)

Interactions in context:
- Acetylcysteine inhibits the reaction [4-(methylthio)-3-butenyl isothiocyanate results in increased expression of HMOX1 mRNA] (PMID 29155359)
- Acetylcysteine inhibits the reaction [4-(methylthio)-3-butenyl isothiocyanate results in increased expression of HMOX1 protein] (PMID 29155359)
- Acetylcysteine inhibits the reaction [4-(methylthio)-3-butenyl isothiocyanate results in increased phosphorylation of MAPK1 protein] (PMID 29155359)
- Acetylcysteine inhibits the reaction [4-(methylthio)-3-butenyl isothiocyanate results in increased phosphorylation of MAPK3 protein] (PMID 29155359)
- Acetylcysteine inhibits the reaction [4-(methylthio)-3-butenyl isothiocyanate results in increased expression of NFE2L2 protein] (PMID 29155359)

Effects on cell and tissue processes:
- 4-(methylthio)-3-butenyl isothiocyanate results in increased cell death, in Esophagus, Epithelial Cells, Cell Line (PMID 29155359)
- 4-(methylthio)-3-butenyl isothiocyanate results in decreased glutathione biosynthetic process, in Esophagus, Epithelial Cells, Cell Line (PMID 29155359)
- 4-(methylthio)-3-butenyl isothiocyanate results in increased reactive oxygen species biosynthetic process, in Esophagus, Epithelial Cells, Cell Line (PMID 29155359)
- Acetylcysteine inhibits the reaction [4-(methylthio)-3-butenyl isothiocyanate results in increased reactive oxygen species biosynthetic process], in Esophagus, Epithelial Cells, Cell Line (PMID 29155359)
